EC 1.1.1.67: mannitol 2-dehydrogenase (BRENDA) (part 3 of 3)
Reaction: D-mannitol + NAD+ = D-fructose + NADH + H+

Koko, M.; Hassanin, H.; Letsididi, R.; Zhang, T.; Mu, W. Characterization of a thermostable mannitol dehydrogenase from hyperthermophilic Thermotoga neapolitana DSM 4359 with potential application in mannitol production (2016), J. Mol. Catal. B, 134, 122-128.
Organisms: Thermotoga neapolitana, Thermotoga neapolitana DSM 4359
Natural substrates and products: D-fructose + NADH + H+ -> D-mannitol + NAD+ [Thermotoga neapolitana, Thermotoga neapolitana DSM 4359]
Substrates and products: the enzyme shows no activity with xylitol, inositol, sorbitol, rhamnose, mannose and xylose, and with NADPH and NADP+ as cofactors [Thermotoga neapolitana, Thermotoga neapolitana DSM 4359]
Cofactors: NAD+ [Thermotoga neapolitana]
Metals and ions: Ba2+ (about 300% activity at 1 mM) [Thermotoga neapolitana]; Ca2+ (about 220% activity at 1 mM) [Thermotoga neapolitana]; Co2+ (about 400% activity at 1 mM) [Thermotoga neapolitana]; Mg2+ (about 150% activity at 1 mM) [Thermotoga neapolitana]; Ni2+ (about 230% activity at 1 mM) [Thermotoga neapolitana]; Zn2+ (about 110% activity at 1 mM) [Thermotoga neapolitana]
Inhibitors (-): Cu2+ (about 20% residual activity at 1 mM) [Thermotoga neapolitana]
KM: 20 mM for D-fructose (at pH 6.5 and 90°C) [Thermotoga neapolitana]
kcat: 180 s-1 for D-fructose (at pH 6.5 and 90°C) [Thermotoga neapolitana]
kcat/KM: 9 mM-1 s-1 for D-fructose (at pH 6.5 and 90°C) [Thermotoga neapolitana]
Subunits: homotetramer (4 * 36000, SDS-PAGE) [Thermotoga neapolitana]
Molecular weight: 36000 Da (4 * 36000, SDS-PAGE) [Thermotoga neapolitana]; 135000 Da (gel filtration) [Thermotoga neapolitana]
pH optimum: 6.5 [Thermotoga neapolitana]
pH range: 6-9 (more than 60% of the maximal activity in the pH range 6.09.0) [Thermotoga neapolitana]
Temperature optimum: 90 °C [Thermotoga neapolitana]
Temperature range: 80-95 °C (more than 60% of the maximal activity between 80 and 95°C) [Thermotoga neapolitana]
Thermal stability: 75-90 °C (the enzyme records 85%, 50% and 10% of its initial activity after 4 h of exposure to 75, 80, 85 and 90°C, respectively. The enzyme almost does not lose the activity after 1 h of incubation at 75°C and still has half of initial activity after incubated at 90°C for 1 h) [Thermotoga neapolitana]
Cloning: expressed in Escherichia coli BL21(DE3) [Thermotoga neapolitana]
Purification: HisTrap column chromatography [Thermotoga neapolitana]
Names used: MtDH [Thermotoga neapolitana]

Jang, M.; Park, J.; Kim, M.; Lee, S.; Kang, J.; Kim, T. Molecular cloning and gene expression of Sinorhizobium meliloti mannitol dehydrogenase in Escherichia coli, and its enzymatic characterization (2013), Korean J. Microbiol. Biotechnol., 41, 153-159.
Organisms: Sinorhizobium meliloti, Sinorhizobium meliloti KCTC 2353
Natural substrates and products: D-fructose + NADH + H+ <=> D-mannitol + NAD+ [Sinorhizobium meliloti, Sinorhizobium meliloti KCTC 2353]; D-mannitol + NAD+ <=> D-fructose + NADH + H+ [Sinorhizobium meliloti, Sinorhizobium meliloti KCTC 2353]
Substrates and products: no activity with NADP+ and NADPH [Sinorhizobium meliloti, Sinorhizobium meliloti KCTC 2353]
Cofactors: NAD+ [Sinorhizobium meliloti]
Subunits: x * 54000, calculated from amino acid sequence [Sinorhizobium meliloti]
Molecular weight: 54000 Da (x * 54000, calculated from amino acid sequence) [Sinorhizobium meliloti]
pH optimum: 7 (optimum pH for D-fructose reduction) [Sinorhizobium meliloti]; 10 (optimum pH for D-mannitol oxidation) [Sinorhizobium meliloti]
Cloning: expressed in Escherichia coli BL21(DE3) cells [Sinorhizobium meliloti]
Names used: MDH [Sinorhizobium meliloti]; NAD+-dependent mannitol dehydrogenase [Sinorhizobium meliloti]

Shao, Z.; Zhang, P.; Li, Q.; Wang, X.; Duan, D. Characterization of mannitol-2-dehydrogenase in Saccharina japonica: evidence for a new polyol-specific long-chain dehydrogenases/reductase (2014), PLoS ONE, 9, e97935.
Organisms: Saccharina japonica
Protein: R9UHL6
Natural substrates and products: D-fructose + NADH + H+ -> D-mannitol + NAD+
Cofactors: NADH (dependent on)
Metals and ions: the enzyme is metal ion-independent
Inhibitors (-): NaCl (the enzyme displays a 4.37fold decrease of activity in 600 mM and about 1000fold decrease of activity in 1000 mM NaCl); Zn2+
Localisation: cytosol
Source tissue: sporophyte
Subunits: x * 115000, recombinant enzyme, SDS-PAGE; x * 74300, calculated from amino acid sequence
Molecular weight: 74300 Da; 115000 Da
pH optimum: 6.5
pH range: 5.5-9.5 (about 80% activity at pH 5.5, 100% activity at pH 6.5, about 90% activity at pH 7.5, about 85% activity at pH 8.5, about 70% activity at pH 9.5)
Temperature optimum: 35 °C
Temperature range: 20-50 °C (about 40% activity at 20°C, about 50% activity at 25°C, about 70% activity at 30°C, 100% activity at 35°C, about 98% activity at 40°C, about 90% activity at 45°C, about 30% activity at 50°C)
pI: 5.4 (calculated from amino acid sequence)
Names used: M2DH; mannitol-2-dehydrogenase

Lucas, J.; Siegel, J. Erratum: Quantitative functional characterization of conserved molecular interactions in the active site of mannitol 2-dehydrogenase (2015), Protein Sci., 24, 936-945.
Organisms: Pseudomonas fluorescens
Protein: mtlD (O08355)
Natural substrates and products: D-mannitol + NAD+ <=> D-fructose + NADH + H+
Substrates and products: D-arabitol + NAD+ -> ?; meso-erythritol + NAD+ -> ?; no activity with glycerol, 1, 2-hexanediol, and 1,2,3-hexanetriol
Cofactors: NAD+
KM: 4.56 mM for D-mannitol (mutant enzyme N191A, at pH 7.4 and 25°C); 5.98 mM for D-mannitol (wild type enzyme, at pH 7.4 and 25°C); 8.15 mM for D-mannitol (mutant enzyme H303A/R73A/K381A, at pH 7.4 and 25°C); 14.96 mM for D-mannitol (mutant enzyme E133Q, at pH 7.4 and 25°C); 17.49 mM for D-mannitol (mutant enzyme R373A, at pH 7.4 and 25°C); 18.21 mM for D-mannitol (mutant enzyme E133A, at pH 7.4 and 25°C); 20.36 mM for D-arabitol (mutant enzyme D230A, at pH 7.4 and 25°C); 20.42 mM for D-mannitol (mutant enzyme N300D, at pH 7.4 and 25°C); 23.89 mM for D-mannitol (mutant enzyme K381A, at pH 7.4 and 25°C); 33.15 mM for D-arabitol (mutant enzyme H303A/R73A/K381A, at pH 7.4 and 25°C); 42.74 mM for D-mannitol (mutant enzyme D230A, at pH 7.4 and 25°C); 49.95 mM for D-mannitol (mutant enzyme N300S, at pH 7.4 and 25°C); 55.85 mM for D-arabitol (wild type enzyme, at pH 7.4 and 25°C); 68.94 mM for D-mannitol (mutant enzyme N300A, at pH 7.4 and 25°C); 93.85 mM for D-mannitol (mutant enzyme H303A, at pH 7.4 and 25°C); 94.82 mM for D-arabitol (mutant enzyme N300D, at pH 7.4 and 25°C); 125.5 mM for D-arabitol (mutant enzyme N191A, at pH 7.4 and 25°C); 126.5 mM for D-arabitol (mutant enzyme N300S, at pH 7.4 and 25°C); 126.9 mM for D-arabitol (mutant enzyme E133Q, at pH 7.4 and 25°C); 132.1 mM for D-arabitol (mutant enzyme N300A, at pH 7.4 and 25°C); 134.1 mM for D-arabitol (mutant enzyme E133A, at pH 7.4 and 25°C); 144.5 mM for D-arabitol (mutant enzyme R373A, at pH 7.4 and 25°C); 145.1 mM for D-arabitol (mutant enzyme H303A, at pH 7.4 and 25°C); 176.9 mM for D-arabitol (mutant enzyme K381A, at pH 7.4 and 25°C); 1800 mM for meso-erythritol (Km far above 1800 mM, mutant enzyme E133A, at pH 7.4 and 25°C); 1800 mM for meso-erythritol (Km far above 1800 mM, mutant enzyme E133Q, at pH 7.4 and 25°C); 1800 mM for meso-erythritol (Km far above 1800 mM, mutant enzyme H303A, at pH 7.4 and 25°C); 1800 mM for meso-erythritol (Km far above 1800 mM, mutant enzyme N191A, at pH 7.4 and 25°C); 1800 mM for meso-erythritol (Km far above 1800 mM, mutant enzyme N300A, at pH 7.4 and 25°C); 1800 mM for meso-erythritol (Km far above 1800 mM, mutant enzyme N300S, at pH 7.4 and 25°C); 1800 mM for meso-erythritol (Km far above 1800 mM, wild type enzyme, at pH 7.4 and 25°C)
kcat: 0.00083 s-1 for D-mannitol (mutant enzyme N300D, at pH 7.4 and 25°C); 0.001 s-1 for D-mannitol (mutant enzyme H303A/R73A/K381A, at pH 7.4 and 25°C); 0.0012 s-1 for meso-erythritol (mutant enzyme N191A, at pH 7.4 and 25°C); 0.0013 s-1 for D-arabitol (mutant enzyme N300D, at pH 7.4 and 25°C); 0.0017 s-1 for D-arabitol (mutant enzyme H303A/R73A/K381A, at pH 7.4 and 25°C); 0.0024 s-1 for meso-erythritol (mutant enzyme N300S, at pH 7.4 and 25°C); 0.0029 s-1 for D-arabitol (mutant enzyme D230A, at pH 7.4 and 25°C); 0.0036 s-1 for meso-erythritol (mutant enzyme N300A, at pH 7.4 and 25°C); 0.0159 s-1 for meso-erythritol (mutant enzyme H303A, at pH 7.4 and 25°C); 0.018 s-1 for D-mannitol (mutant enzyme R373A, at pH 7.4 and 25°C); 0.034 s-1 for D-arabitol (mutant enzyme R373A, at pH 7.4 and 25°C); 0.044 s-1 for D-arabitol (mutant enzyme N191A, at pH 7.4 and 25°C); 0.06 s-1 for D-arabitol (mutant enzyme N300S, at pH 7.4 and 25°C); 0.092 s-1 for D-arabitol (mutant enzyme N300A, at pH 7.4 and 25°C); 0.096 s-1 for D-mannitol (mutant enzyme N300S, at pH 7.4 and 25°C); 0.19 s-1 for D-mannitol (mutant enzyme K381A, at pH 7.4 and 25°C); 0.209 s-1 for D-mannitol (mutant enzyme N191A, at pH 7.4 and 25°C); 0.21 s-1 for D-mannitol (mutant enzyme N300A, at pH 7.4 and 25°C); 0.29 s-1 for D-arabitol (mutant enzyme H303A, at pH 7.4 and 25°C); 0.37 s-1 for D-arabitol (mutant enzyme K381A, at pH 7.4 and 25°C); 0.39 s-1 for D-mannitol (mutant enzyme D230A, at pH 7.4 and 25°C); 0.489 s-1 for meso-erythritol (mutant enzyme E133Q, at pH 7.4 and 25°C); 0.49 s-1 for D-mannitol (mutant enzyme H303A, at pH 7.4 and 25°C); 0.538 s-1 for meso-erythritol (mutant enzyme E133A, at pH 7.4 and 25°C); 0.599 s-1 for meso-erythritol (wild type enzyme, at pH 7.4 and 25°C); 3.22 s-1 for D-mannitol (mutant enzyme E133Q, at pH 7.4 and 25°C); 3.99 s-1 for D-mannitol (mutant enzyme E133A, at pH 7.4 and 25°C); 4.39 s-1 for D-mannitol (wild type enzyme, at pH 7.4 and 25°C); 5.5 s-1 for D-arabitol (mutant enzyme E133Q, at pH 7.4 and 25°C); 6.59 s-1 for D-arabitol (wild type enzyme, at pH 7.4 and 25°C); 7.3 s-1 for D-arabitol (mutant enzyme E133A, at pH 7.4 and 25°C)
kcat/KM: 0.0000021 mM-1 s-1 for meso-erythritol (mutant enzyme N191A, at pH 7.4 and 25°C); 0.0000044 mM-1 s-1 for meso-erythritol (mutant enzyme N300S, at pH 7.4 and 25°C); 0.0000065 mM-1 s-1 for meso-erythritol (mutant enzyme N300A, at pH 7.4 and 25°C); 0.000014 mM-1 s-1 for D-arabitol (mutant enzyme N300D, at pH 7.4 and 25°C); 0.000029 mM-1 s-1 for meso-erythritol (mutant enzyme H303A, at pH 7.4 and 25°C); 0.00004 mM-1 s-1 for D-mannitol (mutant enzyme N300D, at pH 7.4 and 25°C); 0.000051 mM-1 s-1 for D-arabitol (mutant enzyme H303A/R73A/K381A, at pH 7.4 and 25°C); 0.00014 mM-1 s-1 for D-arabitol (mutant enzyme D230A, at pH 7.4 and 25°C); 0.00016 mM-1 s-1 for D-mannitol (mutant enzyme H303A/R73A/K381A, at pH 7.4 and 25°C); 0.00024 mM-1 s-1 for D-arabitol (mutant enzyme R373A, at pH 7.4 and 25°C); 0.00035 mM-1 s-1 for D-arabitol (mutant enzyme N191A, at pH 7.4 and 25°C); 0.00047 mM-1 s-1 for D-arabitol (mutant enzyme N300S, at pH 7.4 and 25°C); 0.00069 mM-1 s-1 for D-arabitol (mutant enzyme N300A, at pH 7.4 and 25°C); 0.00088 mM-1 s-1 for meso-erythritol (mutant enzyme E133Q, at pH 7.4 and 25°C); 0.00097 mM-1 s-1 for meso-erythritol (mutant enzyme E133A, at pH 7.4 and 25°C); 0.00102 mM-1 s-1 for D-mannitol (mutant enzyme R373A, at pH 7.4 and 25°C); 0.0018 mM-1 s-1 for meso-erythritol (wild type enzyme, at pH 7.4 and 25°C); 0.00192 mM-1 s-1 for D-mannitol (mutant enzyme N300S, at pH 7.4 and 25°C); 0.002 mM-1 s-1 for D-arabitol (mutant enzyme H303A, at pH 7.4 and 25°C); 0.00206 mM-1 s-1 for D-arabitol (mutant enzyme K381A, at pH 7.4 and 25°C); 0.00311 mM-1 s-1 for D-mannitol (mutant enzyme N300A, at pH 7.4 and 25°C); 0.00458 mM-1 s-1 for D-mannitol (mutant enzyme N191A, at pH 7.4 and 25°C); 0.00522 mM-1 s-1 for D-mannitol (mutant enzyme H303A, at pH 7.4 and 25°C); 0.00775 mM-1 s-1 for D-mannitol (mutant enzyme K381A, at pH 7.4 and 25°C); 0.00908 mM-1 s-1 for D-mannitol (mutant enzyme D230A, at pH 7.4 and 25°C); 0.04332 mM-1 s-1 for D-arabitol (mutant enzyme E133Q, at pH 7.4 and 25°C); 0.05448 mM-1 s-1 for D-arabitol (mutant enzyme E133A, at pH 7.4 and 25°C); 0.118 mM-1 s-1 for D-arabitol (wild type enzyme, at pH 7.4 and 25°C); 0.215 mM-1 s-1 for D-mannitol (mutant enzyme E133Q, at pH 7.4 and 25°C); 0.219 mM-1 s-1 for D-mannitol (mutant enzyme E133A, at pH 7.4 and 25°C); 0.734 mM-1 s-1 for D-mannitol (wild type enzyme, at pH 7.4 and 25°C)
Variants: D230A (the mutant shows reduced catalytic efficiency compared to the wild type enzyme); E133A (the mutant shows reduced catalytic efficiency compared to the wild type enzyme); E133Q (the mutant shows reduced catalytic efficiency compared to the wild type enzyme); H303A (the mutant shows severely reduced catalytic efficiency compared to the wild type enzyme); H303A/R373A/K381A (the mutant shows severely reduced catalytic efficiency compared to the wild type enzyme); K295A (inactive); K381A (the mutant shows severely reduced catalytic efficiency compared to the wild type enzyme); N191A (the mutant shows severely reduced catalytic efficiency compared to the wild type enzyme); N300A (the mutant shows severely reduced catalytic efficiency compared to the wild type enzyme); N300D (the mutant shows severely reduced catalytic efficiency compared to the wild type enzyme); N300S (the mutant shows severely reduced catalytic efficiency compared to the wild type enzyme); R373A (the mutant shows severely reduced catalytic efficiency compared to the wild type enzyme)
Cloning: expressed in Escherichia coli BLR(DE3) cells
Purification: HisPur cobalt resin column chromatography
Names used: MDH

Koko, M.Y.F.; Mu, W.; Hassanin, H.A.M.; Zhang, S.; Lu, H.; Mohammed, J.K.; Hussain, M.; Baokun, Q.; Yang, L. Archaeal hyperthermostable mannitol dehydrogenases A promising industrial enzymes for d-mannitol synthesis (2020), Food Res. Int., 137, 109638 .
Organisms: Thermotoga maritima, Thermotoga maritima ATCC 43589, Thermotoga maritima DSM 3109, Thermotoga maritima JCM 10099, Thermotoga maritima NBRC 100826, Thermotoga neapolitana
Protein: TM_0298 (Q9WYD4) [Thermotoga maritima, Thermotoga maritima ATCC 43589, Thermotoga maritima DSM 3109, Thermotoga maritima JCM 10099, Thermotoga maritima NBRC 100826]
Natural substrates and products: D-fructose + NADH + H+ <=> D-mannitol + NAD+ [Thermotoga neapolitana, Thermotoga maritima, Thermotoga maritima DSM 3109, Thermotoga maritima NBRC 100826, Thermotoga maritima ATCC 43589, Thermotoga maritima JCM 10099]
Substrates and products: D-fructose + NADH + H+ <=> D-mannitol + NAD+ (the Thermotoga maritima MtDH pathway produces D-mannitol from glucose in two steps: first the xylose isomerase from Thermotoga neapolitana converts glucose to fructose, then MtDH converts D-fructose to D-mannitol) [Thermotoga maritima, Thermotoga maritima DSM 3109, Thermotoga maritima NBRC 100826, Thermotoga maritima ATCC 43589, Thermotoga maritima JCM 10099]; D-fructose + NADPH + H+ <=> D-mannitol + NADP+ (low activity) [Thermotoga maritima, Thermotoga maritima DSM 3109, Thermotoga maritima NBRC 100826, Thermotoga maritima ATCC 43589, Thermotoga maritima JCM 10099]; D-xylose + NADH + H+ <=> D-xylitol + NAD+ (18% activity compared to D-fructose) [Thermotoga maritima]; L-sorbose + NADH + H+ <=> L-sorbitol + NAD+ (5% activity compared to D-fructose) [Thermotoga maritima, Thermotoga maritima DSM 3109, Thermotoga maritima NBRC 100826, Thermotoga maritima ATCC 43589, Thermotoga maritima JCM 10099]; No activity with glucose, arabinose, xylose, acetaldehyde, and 2-butanone [Thermotoga maritima, Thermotoga maritima DSM 3109, Thermotoga maritima NBRC 100826, Thermotoga maritima ATCC 43589, Thermotoga maritima JCM 10099]; no activity with sorbitol, xylitol, mannose, rhamnose, and xylose. The enzyme from Thermotoga neapolitana is dependent on NADH [Thermotoga neapolitana]; targatose + NADH + H+ <=> ? + NAD+ (29% activity compared to D-fructose) [Thermotoga maritima]
Cofactors: no activity with NADPH/NADP+ [Thermotoga neapolitana]; Thermotoga maritima MtDH is active with both NADH and NADPH cofactors. But the enzyme catalytic efficiency for D-fructose reduction with NADH is 2.5times higher than that with NADPH, possibly because of the Glu193, Lys194, Asp195, and Glu196 sequence motif [Thermotoga maritima]; NAD+ [Thermotoga neapolitana, Thermotoga maritima]; NADH [Thermotoga maritima]; NADH (dependent on) [Thermotoga neapolitana]; NADP+ (low activity) [Thermotoga maritima]; NADPH (low activity) [Thermotoga maritima]
Metals and ions: Co2+ (addition of Co2+ restores activity of the zinc-dependent enzyme after inhibition by EDTA) [Thermotoga neapolitana]; the Cys91, Cys94, Cys97, and Cys105 residues at the enzyme active site are either bare or have non-functional metal binding. Thermotoga maritima MtDH activity is restored after EDTA treatment by the addition of Co2+ better than Zn2+ [Thermotoga neapolitana]; Zn2+ (required) [Thermotoga maritima]; Zn2+ (required, MtDH contains a single Zn2+ atom, and no additional metals have been found in this enzyme) [Thermotoga neapolitana]
Inhibitors (-): EDTA (reversible inhibition) [Thermotoga maritima, Thermotoga neapolitana]
KM: 0.037 mM for D-fructose (pH 6.1, 60°C) [Thermotoga maritima]; 0.048 mM for D-fructose (pH 6.1, 80°C) [Thermotoga maritima]; 20 mM for D-fructose (pH 6.5, 90°C) [Thermotoga neapolitana]
kcat: 1.15 s-1 for D-fructose (pH 6.1, 90°C) [Thermotoga maritima]; 9 s-1 for D-fructose (pH 6.5, 90°C) [Thermotoga neapolitana]
kcat/KM: 0.45 mM-1 s-1 for D-fructose (pH 6.5, 90°C) [Thermotoga neapolitana]
Specific activity: significant yield of D-mannitol (approximately 40%) from 1% w/v D-fructose by Thermotoga neapolitana MtDH [Thermotoga neapolitana]
Function: metabolism (Thermotoga neapolitana oxidizes D-fructose directly to D-mannitol in one step) [Thermotoga neapolitana]; the enzyme synthesizes D-mannitol is commonly known as a sweetener in food manufacturing such as juices, soft drinks, cakes, and sweet cookies, moreover, other processing including alternative sugar for diabetic patients, cosmetics, personal hygiene products, and laxative. D-mannitol is 50% as sweet as sucrose [Thermotoga maritima]; the enzyme synthesizes D-mannitol is commonly known as a sweetener in food manufacturing such as juices, soft drinks, cakes, and sweet cookies, moreover, other processing including alternative sugar for diabetic patients, cosmetics, personal hygiene products, and laxative. D-mannitol is 50% as sweet as sucrose. The residues of the catalytic domain involved in the catalytic mechanism and zinc-binding sites in Thermotoga neapolitana MtDH structure appear to relocate between different structures via cysteine in the active site. Cysteine and glycine residues are commonly conserved in most thermophilic MtDHs. The Cys91, Cys94, Cys97, and Cys105 residues at the enzyme active site are either bare or have non-functional metal binding. The residues predicted to be involved in the reaction chemistry are Asn86, Leu109, and Asp82, docking studies [Thermotoga neapolitana]
Source tissue: optimal growth temperature is 50-95°C [Thermotoga neapolitana]; optimal growth temperature is 80-105°C [Thermotoga maritima]
pH optimum: 6.1 (D-fructose reduction) [Thermotoga maritima]; 6.5 (D-fructose reduction) [Thermotoga neapolitana]; 8 (D-mannitol oxidation) [Thermotoga neapolitana]
Temperature optimum: 90 °C (D-fructose reduction) [Thermotoga neapolitana]; 95 °C (D-fructose reduction) [Thermotoga maritima]
Application: industry (the enzyme synthesizes D-mannitol is commonly known as a sweetener in food manufacturing such as juices, soft drinks, cakes, and sweet cookies, moreover, other processing including alternative sugar for diabetic patients, cosmetics, personal hygiene products, and laxative. D-mannitol is 50% as sweet as sucrose) [Thermotoga maritima]; synthesis (the enzyme might be useful for enzymatic D-mannitol production in an industrial scale. The purified mannitol dehydrogenase have been reported to produce D-mannitol with no sorbitol formation at temperatures of 90-120°C. The pathway for D-mannitol production using MtDH isolated from Thermotoga maritima involves production from glucose via Thermotoga neapolitana xylose isomerase (gene xylA, UniProt ID P45687) followed by the conversion of the formed D-fructose using Thermotoga maritima MtDH of enzymatic to chemical synthesis process, overview) [Thermotoga maritima]; synthesis (the enzyme might be useful for enzymatic D-mannitol production in an industrial scale. The purified mannitol dehydrogenase have been reported to produce D-mannitol with no sorbitol formation at temperatures of 90-120°C. The pathway for D-mannitol production using MtDH isolated from Thermotoga neapolitana is via D-fructose in a single step procedure. Comparison of enzymatic to chemical synthesis process, overview) [Thermotoga neapolitana]
Names used: alcohol dehydrogenase, zinc-containing (UniProt) [Thermotoga maritima]; mannitol dehydrogenase [Thermotoga neapolitana, Thermotoga maritima]; MtDH [Thermotoga neapolitana, Thermotoga maritima]; TM_0298 [Thermotoga maritima]

Zhang, M.; Gu, L.; Cheng, C.; Zhu, J.; Wu, H.; Ma, J.; Dong, W.; Kong, X.; Jiang, M.; Ouyang, P. High-yield production of mannitol by Leuconostoc pseudomesenteroides CTCC G123 from chicory-derived inulin hydrolysate (2017), J. Ind. Microbiol. Biotechnol., 44, 1237-1244 .
Organisms: Leuconostoc pseudomesenteroides, Leuconostoc pseudomesenteroides CTCC G123
Natural substrates and products: D-fructose + NADH + H+ -> D-mannitol + NAD+ [Leuconostoc pseudomesenteroides, Leuconostoc pseudomesenteroides CTCC G123]
Application: synthesis (an effective strategy for producing high yields of mannitol is developed. The combined strategies of aeration induction and redox modulation significantly increases the glucose consumption rate, intracellular NADH level and the specific activity of mannitol dehydrogenase (MDH), resulting in an increase in mannitol production from 64.6 to 88.1 g/l with the yield increased from 0.69 to 0.94 g/g) [Leuconostoc pseudomesenteroides]
Names used: mannitol dehydrogenase [Leuconostoc pseudomesenteroides]; MDH [Leuconostoc pseudomesenteroides]

Huang, X.; Chen, X.; He, Y.; Yu, X.; Li, S.; Gao, N.; Niu, L.; Mao, Y.; Wang, Y.; Wu, X.; Wu, W.; Wu, J.; Zhou, D.; Zhan, X.; Chen, C. Mitochondrial complex I bridges a connection between regulation of carbon flexibility and gastrointestinal commensalism in the human fungal pathogen Candida albicans (2017), PLoS Pathog., 13, e1006414 .
Organisms: Candida albicans
Function: malfunction (dysfunction of the mitochondrial complex I decreases the level of NAD+, downregulates the NAD+-dependent mannitol dehydrogenase activity, and inhibits hyphal growth and biofilm formation in conditions when the carbon source is mannitol, but not fermentative sugars like glucose)
Names used: NAD+-dependent mannitol dehydrogenase

Crisan, M.; Maria, G. Modular simulation to determine the optimal operating policy of a batch reactor for the enzymatic fructose reduction to mannitol with the in situ continuous enzymatic regeneration of the NAD cofactor (2017), Rev. Chim., 68, 2196-2203 .
Organisms: Pseudomonas fluorescens, Pseudomonas fluorescens DSM 50106
Protein: mtlD (O08355) [Pseudomonas fluorescens, Pseudomonas fluorescens DSM 50106]
Natural substrates and products: D-fructose + NADH + H+ <=> D-mannitol + NAD+ [Pseudomonas fluorescens, Pseudomonas fluorescens DSM 50106]
Cofactors: NAD+ [Pseudomonas fluorescens]; NADH [Pseudomonas fluorescens]
KM: kinetic modeling [Pseudomonas fluorescens]
Variants: application of a modular screening procedure that can identify the optimal operating policy of an enzymatic reactor, which minimizes the enzyme consumption, given the process kinetic model, and an imposed production capacity. Following an optimization procedure, the process effectiveness is evaluated in a systematic approach, by including simple batch reactor (BR), batch with intermittent addition of the key-enzyme following certain optimal policies (BRP). The enzymatic reduction of D-fructose to mannitol is used as a model system utilizing suspended MDH (mannitol dehydrogenase) and NADH (nicotinamide adenine dinucleotide) cofactor, with the in-situ continuous regeneration of the cofactor by the expense of formate degradation in the presence of suspended FDH (formate dehydrogenase). The NADH-dependent FDH and MDH typical activity in D-fructose reduction is of 1-2 U/ml in a batch reactor [Pseudomonas fluorescens]
pH optimum: 7 (assay at) [Pseudomonas fluorescens]
Temperature optimum: 25 °C (assay at) [Pseudomonas fluorescens]
Cloning: gene mtlD, recombinant overexpression of the enzyme in Escherichia coli strain JM109 [Pseudomonas fluorescens]
Purification: recombinant enzyme from Escherichia coli strain JM109 [Pseudomonas fluorescens]
Application: synthesis (mannitol is a natural hexitol with important applications in medicine and food industry. Development of a production method on an industrial scale, optimization and evaluation of production in a batch reactor (BR, or BRP operation) for a complex bi-enzymatic system with suspended enzymes and cofactor regeneration, method modeling, molecular calculations and simulations, detailed overview) [Pseudomonas fluorescens]
Names used: mannitol dehydrogenase [Pseudomonas fluorescens]; MDH [Pseudomonas fluorescens]; MtlD [Pseudomonas fluorescens]